SynGO synapse annotation of Marcks
Organism: Rattus norvegicus
Type: Gene Ontology causal activity model
Rationale: Preembedding immuno-EM reveals the presence of immunoreactivityfor MARCKS in some dendrites and spines in the cingulate cortex and hypothalamus (Fig.11-13). In dendrites, immunoreactivity was often associated with dendritic microtubules (e.g. Fig. 11B, Fig. 13 arrowheads. An affinity purified antibody against rat MARCKS was generated in the study and the specificity of the antibody was confirmed by Western Blot (Fig. 1). No KO-control.. Experimental description: Male Sprague-Dawley rats (150 gm) were anesthetized with ...

Annotated activities:
1. activity of Marcks [electron microscopy, immunodetection assay: PMID 2332803]
   occurs in: postsynaptic cytoskeleton (part of hypothalamus) [PMID 2332803]

2. activity of Marcks [electron microscopy, immunodetection assay: PMID 2332803]
   occurs in: postsynaptic cytoskeleton (part of cerebral cortex) [PMID 2332803]

Gene products: Marcks